Aminoacyl-tRNA + Phosphatidylglycerol <=> Aminoacyl-phosphatidylglycerol + tRNA
KEGG reaction R04684

## Equation
Aminoacyl-tRNA + Phosphatidylglycerol <=> Aminoacyl-phosphatidylglycerol + tRNA

## Compounds
* tRNA (C00066, C10H17O10PR2(C5H8O6PR)n)
* Phosphatidylglycerol (C00344, C8H13O10PR2)
* Aminoacyl-tRNA (C05156, C12H19NO11PR3(C5H8O6PR)n)
* Aminoacyl-phosphatidylglycerol (C05976, C10H15NO11PR3)

## Substrate-product pairs
* Phosphatidylglycerol / Aminoacyl-phosphatidylglycerol (RC00041)
* tRNA / Aminoacyl-tRNA (RC00055)
